MNXR173172: N-acetyl-D-glucosamine 2-epimerase

Reaction: N-acetyl-D-mannosamine = N-acetyl-beta-D-glucosamine
Mass and charge balanced.
EC numbers: 5.1.3.8 (N-acylglucosamine 2-epimerase)

The same reaction in each source database:
- ModelSEED rxn15161 (N-acetyl-D-glucosamine 2-epimerase; R01207): N-Acetyl-beta-D-glucosamine = N-Acetyl-D-mannosamine
